Pathway: fatty acid biosynthesis
Organism: Canis lupus familiaris (Dog) (Canis familiaris)

Class: Lipid metabolism

Member: Very-long-chain (3R)-3-hydroxyacyl-CoA dehydratase 1, gene HACD1, UniProt Q4W1W1, EC 4.2.1.134
  a very-long-chain (3R)-3-hydroxyacyl-CoA => a very-long-chain (2E)-enoyl-CoA + H2O [RHEA:45812]
  (3R)-hydroxyhexadecanoyl-CoA => (2E)-hexadecenoyl-CoA + H2O [RHEA:39159]
  (3R)-hydroxyoctadecanoyl-CoA => (2E)-octadecenoyl-CoA + H2O [RHEA:39155]
  (3R)-hydroxyeicosanoyl-CoA => (2E)-eicosenoyl-CoA + H2O [RHEA:39175]
  (3R)-hydroxydocosanoyl-CoA => (2E)-docosenoyl-CoA + H2O [RHEA:39187]
  (3R)-hydroxytetracosanoyl-CoA => (2E)-tetracosenoyl-CoA + H2O [RHEA:39199]
  (3R)-hydroxyhexacosanoyl-CoA => (2E)-hexacosenoyl-CoA + H2O [RHEA:39211]
  Location: Endoplasmic reticulum membrane; Multi-pass membrane protein
  Function: Catalyzes the third of the four reactions of the long-chain fatty acids elongation cycle. This endoplasmic reticulum-bound enzymatic process, allows the addition of two carbons to the chain of long- and very long-chain fatty acids/VLCFAs per cycle. This enzyme catalyzes the dehydration of the 3-hydroxyacyl-CoA intermediate into trans-2,3-enoyl-CoA, within each cycle of fatty acid elongation. Thereby, it participates in the production of VLCFAs of different chain lengths that are involved in multiple biological processes as precursors of membrane lipids and lipid mediators.
  Evidence for the pathway: by similarity
Member: (3R)-3-hydroxyacyl-CoA dehydrogenase, gene HSD17B8, UniProt Q5TJF5, EC 1.1.1.n12, 1.1.1.62, 1.1.1.239
  a (3R)-3-hydroxyacyl-CoA + NAD(+) => a 3-oxoacyl-CoA + NADH + H(+) [RHEA:32711]
  17beta-estradiol + NAD(+) <=> estrone + NADH + H(+) [RHEA:24612]
  testosterone + NAD(+) => androst-4-ene-3,17-dione + NADH + H(+) [RHEA:14929]
  17beta-hydroxy-5alpha-androstan-3-one + NAD(+) => 5alpha-androstan-3,17-dione + NADH + H(+) [RHEA:41992]
  Location: Mitochondrion matrix
  Evidence for the pathway: by similarity
